Regulon: YdcR regulon
Organism: Pseudomonas entomophila L48
Source: RegPrecise 3
Regulator type: Transcription factor
Size: 2 genes in 1 operons
Method: comparative genomics reconstruction; positions are relative to the first gene's start codon
Regulator family: GntR/MocR
Regulator locus tag: PSEEN2988
Regulog: YdcR - Pseudomonadaceae

Regulated operons:
Operon COG0348-ydcR
  Site: ATCTGATATGGTTTT-(9)-ACCTGAGTCTGTGCT at -98 (score 8.5)
  COG0348 (PSEEN2987): Polyferredoxin
  ydcR (PSEEN2988): Transcriptional regulator, GntR family
